One subsystem of Curated model of A. baumannii ATCC 19606 (BioModels MODEL2406250008), a genome-scale metabolic model of Acinetobacter baumannii ATCC 19606 = CIP 70.34 = JCM 6841: 1 reaction and 1 gene.

- L-Dopachrome <-> 5,6-Dihydroxyindole + CO2 in the cytoplasm. L-2,4-diaminobutyrate decarboxylase (EC 4.1.1.-), encoded by PROKKA_02118.

Subsystem: Tyrosine metabolism; rn01100 Metabolic pathways ///